cupric chloride
Mytilus galloprovincialis, Comparative Toxicogenomics Database, MeSH C029892

Cupric chloride results in increased activity of protein:
- CASP3 (PMID 16339863)

Cupric chloride results in increased expression of protein:
- HSP70 (PMID 16339863)

Interactions in context:
- SB 203580 inhibits the reaction [cupric chloride results in increased expression of HSP70 protein] (PMID 16339863)
